MNXR123895: sucrose transport

Reaction: sucrose [side 1] + an [HPr protein]-Npi-phospho-L-histidine [side 2] = an [HPr]-L-histidine [side 2] + sucrose 6(G)-phosphate [side 2]
Mass and charge balanced. Transport between compartments.
Compounds:
- sucrose (MNXM1104180; chebi:17992), C12H22O11, charge 0, SMILES OC[C@H]1O[C@@](CO)(O[C@H]2O[C@H](CO)[C@@H](O)[C@H](O)[C@H]2O)[C@@H](O)[C@@H]1O
- an [HPr protein]-Npi-phospho-L-histidine (MNXM162243; metacycM:Hpr-pi-phospho-L-histidines), C6H6N3O4P*2, charge -2, SMILES [*]N[C@@H](CC1=CN=CN1P(=O)([O-])[O-])C([*])=O
- an [HPr]-L-histidine (MNXM162244; metacycM:Hpr-Histidine), C6H7N3O*2, charge 0, SMILES [*]N[C@@H](CC1=CNC=N1)C([*])=O
- sucrose 6(G)-phosphate (MNXM725920; chebi:91002), C12H21O14P, charge -2, SMILES O=P([O-])([O-])OC[C@H]1O[C@H](O[C@]2(CO)O[C@H](CO)[C@@H](O)[C@@H]2O)[C@H](O)[C@@H](O)[C@@H]1O
EC numbers: 2.7.1.211 (protein-N(pi)-phosphohistidine--sucrose phosphotransferase)

The same reaction in each source database:
- MetaCyc SUCROSEPHOSPHO-RXN (sucrose transport): an [HPr protein]-Npi-phospho-L-histidine [inside] + sucrose [outside] => an [HPr]-L-histidine [inside] + sucrose 6G-phosphate [inside]
